# Iodoxamic acid (JAN/USAN/INN)
KEGG drug D01312
Also called: Endobil (TN)

Properties
  Formula: C26H26I6N2O10
  Exact mass: 1287.5856
  Mol weight: 1287.92

Efficacy
  Diagnostic aid (radiopaque medium)

Classification
  Anatomical Therapeutic Chemical (ATC) classification > V VARIOUS > V08 CONTRAST MEDIA > V08A X-RAY CONTRAST MEDIA, IODINATED > V08AC Watersoluble, hepatotropic X-ray contrast media > V08AC01 Iodoxamic acid

Comment
  ATC code: V08AC01
  Chemical structure group: DG01180

Cross-references
  CAS: 31127-82-9
  PubChem: 7848375
  ChEBI: 31707
  LigandBox: D01312
  J-GLOBAL: J20.349A
